MNXR177931: RXN66-317.c

Reaction: NAD(P) (MNXM137) + 4alpha-carboxyzymosterol (MNXM739474) + H2O (WATER) = NAD(P)H (MNXM162231) + O2 (MNXM735438) + 4alpha-formylzymosterol (MNXM739479)
Not balanced or not checked.
Compounds:
- NAD(P) (MNXM137; metacycM:NAD-P-OR-NOP), C21H25N7O14P2*, charge -1, SMILES [*]O[C@@H]1[C@H](O)[C@@H](COP(=O)([O-])OP(=O)([O-])OC[C@H]2O[C@@H]([N+]3=CC=CC(C(N)=O)=C3)[C@H](O)[C@@H]2O)O[C@H]1N1C=NC2=C(N)N=CN=C21
- 4alpha-carboxyzymosterol (MNXM739474; chebi:143575), C28H43O3, charge -1, SMILES CC(C)=CCC[C@@H](C)[C@H]1CC[C@H]2C3=C(CC[C@]12C)[C@@]1(C)CC[C@H](O)[C@@H](C(=O)[O-])[C@@H]1CC3
- H2O (WATER; mnx:WATER), H2O, charge 0, SMILES [H]O[H]
- NAD(P)H (MNXM162231; metacycM:NADH-P-OR-NOP), C21H26N7O14P2*, charge -2, SMILES [*]O[C@@H]1[C@H](O)[C@@H](COP(=O)([O-])OP(=O)([O-])OC[C@H]2O[C@@H](N3C=CCC(C(N)=O)=C3)[C@H](O)[C@@H]2O)O[C@H]1N1C=NC2=C1N=CN=C2N
- O2 (MNXM735438; chebi:15379), O2, charge 0, SMILES O=O
- 4alpha-formylzymosterol (MNXM739479; chebi:146131), C28H44O2, charge 0, SMILES CC(C)=CCC[C@@H](C)[C@H]1CC[C@H]2C3=C(CC[C@]12C)[C@@]1(C)CC[C@H](O)[C@@H](C=O)[C@@H]1CC3
EC numbers: 1.14.13.72 (Transferred entry: 1.14.18.9)

The same reaction in each source database:
- ModelSEED rxn26950 (RXN66-317.c): O2 + 4alpha-formyl-5alpha-cholesta-8,24-dien-3beta-ol + NADH-P-OR-NOP = H2O + 4alpha-carboxy-5alpha-cholesta-8,24-dien-3beta-ol + NAD-P-OR-NOP
- ModelSEED rxn26953 (RXN66-317.e): O2 + 4alpha-formyl-5alpha-cholesta-8,24-dien-3beta-ol + NADH-P-OR-NOP = H2O + 4alpha-carboxy-5alpha-cholesta-8,24-dien-3beta-ol + NAD-P-OR-NOP
- ModelSEED rxn26956 (RXN66-317.r): O2 + 4alpha-formyl-5alpha-cholesta-8,24-dien-3beta-ol + NADH-P-OR-NOP = H2O + 4alpha-carboxy-5alpha-cholesta-8,24-dien-3beta-ol + NAD-P-OR-NOP
